MNXR175238: alpha-tubulin:L-tyrosine ligase (ADP-forming)

Reaction: Detyrosinated alpha-tubulin + ATP + L-tyrosine = ADP + Alpha-tubulins + phosphate
Not balanced or not checked.
Compounds:
- Detyrosinated alpha-tubulin (MNXM17230; keggC:C05234), C4H6N2O3*2, charge 0, SMILES [*][C@H](N)C(=O)N[C@@H]([*])C(=O)O
- ATP (MNXM3; chebi:30616), C10H12N5O13P3, charge -4, SMILES NC1=NC=NC2=C1N=CN2[C@@H]1O[C@H](COP(=O)([O-])OP(=O)([O-])OP(=O)([O-])[O-])[C@@H](O)[C@H]1O
- L-tyrosine (MNXM76; chebi:58315), C9H11NO3, charge 0, SMILES [NH3+][C@@H](CC1=CC=C(O)C=C1)C(=O)[O-]
- ADP (MNXM40333; chebi:456216), C10H12N5O10P2, charge -3, SMILES NC1=NC=NC2=C1N=CN2[C@@H]1O[C@H](COP(=O)([O-])OP(=O)([O-])[O-])[C@@H](O)[C@H]1O
- Alpha-tubulins (MNXM739692; seedM:cpd22366), C12H15N3O7*3, charge -1, SMILES [*][NH2+][C@@H]([*])C(=O)N[C@@H](CCC(=O)[O-])C(=O)N[C@@H](CCC(=O)[O-])C([*])=O
- phosphate (MNXM9; chebi:43474), HO4P, charge -2, SMILES [H]OP(=O)([O-])[O-]
EC numbers: 6.3.2.25 (tubulin--tyrosine ligase)

The same reaction in each source database:
- ModelSEED rxn19003 (alpha-tubulin:L-tyrosine ligase (ADP-forming); 6.3.2.25-RXN.c; TTL; tubulin-tyrosine ligase): ATP + L-Tyrosine + Detyrosinated-alpha--tubulins = ADP + Phosphate + Alpha-tubulins
